A KEGG ortholog group

[Pathways]
Pertussis (map05133)

[Modules]
Pertussis pathogenicity signature, pertussis toxin (M00574)

The ortholog described above: pertussis toxin subunit 2
KEGG ortholog K11024
Symbol: ptxB
